D-xylose degradation in Aspergillus fischeri (strain ATCC 1020 / DSM 3700 / CBS 544.65 / FGSC A1164 / JCM 1740 / NRRL 181 / WB 181) (Neosartorya fischeri)

Class: Carbohydrate metabolism

Member: Probable NAD(P)H-dependent D-xylose reductase xyrA, gene xyrA, UniProt A1D4E3, EC 1.1.1.430, 1.1.1.431
  D-xylose + NADH + H(+) => xylitol + NAD(+) [RHEA:27441]
  D-xylose + NADPH + H(+) => xylitol + NADP(+) [RHEA:27445]
  Function: Catalyzes the initial reaction in the xylose utilization pathway by reducing D-xylose into xylitol. Xylose is a major component of hemicelluloses such as xylan. Most fungi utilize D-xylose via three enzymatic reactions, xylose reductase (XR), xylitol dehydrogenase (XDH), and xylulokinase, to form xylulose 5-phosphate, which enters pentose phosphate pathway.
  Evidence for the pathway: by similarity
